Cycloartenol-C-24-methyltransferase (SMT1, UniProt Q9LM02)

Organism: Arabidopsis thaliana
EC: 2.1.1.41

Reactions catalysed
Cycloartenol + S-Adenosylmethionine => 24-Methylenecycloartanol + S-Adenosylhomocysteine
S-Adenosylmethionine + Zymosterol intermediate 2 => S-Adenosylhomocysteine + Fecosterol

Function
Catalyzes the methyl transfer from S-adenosyl-methionine to the C-24 of cycloartenol to form 24-methylene cycloartenol.